Regulator: CNOT9 (CCR4-NOT transcription complex subunit 9)
Species: Homo sapiens
Database: CollecTRI2
Regulator class: transcription cofactor
Content: signed links from curated resources and from text mining of abstracts (ExTRI2); counts in brackets are statements of an increase or a decrease

Activated targets (1):
- AKT1 (AKT serine/threonine kinase 1): ExTRI2; PMID 20878056

Targets with no sign in the literature, given a positive sign by the database's default rules (1):
- CCR4 (C-C motif chemokine receptor 4): ExTRI2; PMID 15209511
